Reaction: NADH (MNXM10) + H(+) (MNXM1) + Protein disulfide (MNXM727363) = Protein dithiol (MNXM727373) + NAD(+) (MNXM8)
Mass and charge balanced.
Compounds:
- NADH (MNXM10; chebi:57945), C21H27N7O14P2, charge -2, SMILES NC(=O)C1=CN([C@@H]2O[C@H](COP(=O)([O-])OP(=O)([O-])OC[C@H]3O[C@@H](N4C=NC5=C4N=CN=C5N)[C@H](O)[C@@H]3O)[C@@H](O)[C@H]2O)C=CC1
- H(+) (MNXM1; mnx:PROTON), H, charge 1, SMILES [H+]
- Protein disulfide (MNXM727363; keggC:C02582), C7H9N3O3S2*2, charge 0, SMILES [*]NC(=O)[C@H]1CSSC[C@@H](NC([*])=O)C(=O)N1
- Protein dithiol (MNXM727373; keggC:C02315), C7H11N3O3S2*2, charge 0, SMILES [*]NC(=O)[C@@H](CS)NC(=O)[C@@H](CS)NC([*])=O
- NAD(+) (MNXM8; chebi:57540), C21H26N7O14P2, charge -1, SMILES NC(=O)C1=CC=C[N+]([C@@H]2O[C@H](COP(=O)([O-])OP(=O)([O-])OC[C@H]3O[C@@H](N4C=NC5=C4N=CN=C5N)[C@H](O)[C@@H]3O)[C@@H](O)[C@H]2O)=C1

The same reaction in each source database:
- KEGG: Protein dithiol + NAD+ <=> Protein disulfide + NADH + H+
- ModelSEED: NAD + Protein dithiol = NADH + H+ + Protein disulfide

Names: protein-dithiol:NAD+ oxidoreductase; NADH:protein-disulfide oxidoreductase; R03913; protein-disulfide reductase
EC numbers: 1.8.1.8 (protein-disulfide reductase)
Source identifiers: KEGG R03913, ModelSEED rxn06525
MetaNetX MNXR108522
